Pja1 (MGI:MGI:1101765)
Organism: Mus musculus
Type: Gene Ontology causal activity model

Annotated activities:
- Pja1 acts causally upstream of or within protein catabolic process [direct assay: PMID 11959851]
- Pja1 has protein binding [physical interaction: PMID 11959851]
- Pja1 has ubiquitin protein ligase activity [direct assay: PMID 11959851]
Other statements:
- Pja1 (located in cytoplasm (part of hepatocyte; part of liver)) [direct assay: PMID 9393880]